palmitoleate biosynthesis

Organism: Saccharomyces cerevisiae S288C
Source: YeastPathways SGD 22.5

Steps:
1. palmitoyl-CoA + 2 ferrocytochrome b5 + oxygen + 2 H+ => palmitoleoyl-CoA + 2 ferricytochrome b5 + 2 H2O (EC 1.14.19.1; RXN-10664)
   enzyme: palmitoyl-CoA 9-desaturase, encoded by OLE1 (YGL055W); evidence: experimental, PMID 2674136
2. palmitoleoyl-CoA + H2O => H+ + palmitoleate + coenzyme A (EC 3.1.2.20; RXN-10662)
   no enzyme is linked to this step in the database

Genes (2): OLE1, TES1

Identifier: PWY3O-1801
Synonyms: palmitoleic acid biosynthesis; monounsaturated fatty acid biosynthesis; unsaturated fatty acid biosynthesis
Pathway class: Palmitoleate Biosynthesis
Part of: superpathway of fatty acid biosynthesis, saturated and unsaturated
Linked pathways: palmitoyl-CoA -> palmitate biosynthesis
Evidence: experimental
References: PMID 16920014, 1978720, 2674136, 8530368

Summary:
Unsaturated fatty acids are essential for all eukaryotes; they are key components of cellular membranes and are used for energy storage. While most eukaryotes can synthesize polyunsaturated fatty acids, Saccharomyces cerevisiae can only form monounsaturated fatty acids, primarily palmitoleate (16:l) and oleate (18:1) (palmitoleate biosynthesis and oleate biosynthesis).

The monounsaturated fatty acids, palmitoleate (16:l) and oleate (18:1) are formed by the introduction of a single carboUnsaturated fatty acids are essential for all eukaryotes; they are key components of cellular membranes and are used for energy storage. While most eukaryotes can synthesize polyunsaturated fatty acids, Saccharomyces cerevisiae can only form monounsaturated fatty acids, primarily palmitoleate (16:l) and oleate (18:1). n - carbon double bond into the saturated fatty acyl-CoA, palmitoyl and stearoyl-CoA, respectively. OLE1 encodes the sole S. cerevisiae delta-9 fatty acid desaturase, an ER membrane-bound protein that is required for the production of monounsaturated fatty acids [PMID 1978720]. Ole1p catalyzes the formation of a double bond between carbons 9 and 10 (denoted by delta-9) in the cis configuration. Other fungi and eukaryotes have additional fatty acid desaturases that can produce double bonds in the delta12 and delta15 position. 

The Ole1p sequence is similar to homologs in rat and human (SCD1) over the majority of the protein, including a cluster of histidine residues that coordinate the binding of a diiron-oxo prosthetic group within the catalytic site (reviewed in [PMID 16920014]). The rat and yeast proteins are similar enough that exogenously expressed rat protein can rescue an ole1 null mutant [PMID 1978720]. However, Ole1p has an additional C-terminal, 113 amino acid extension (relative to the rat protein), which encodes a cytochrome b5-like domain not found in mammalian desaturases. In animal cells, cytochrome b5 is thought to be the electron donor for fatty acid desaturation. In contrast, the yeast cytochrome b5 (Cyb5) is dispensable for the synthesis of unsaturated fatty acids because Ole1p contains inherent electron donor activity. The rat protein is unable to rescue an ole1 cyb5 double mutant [PMID 8530368].

OLE1 is highly regulated at the levels of both transcription and mRNA stability (reviewed in [PMID 16920014] and [PMID 17087771]). OLE1 transcription is decreased in response to high fatty acid levels [PMID 2687232, 1556107] and increased in response to low oxygen [PMID 10318903] and low temperature [PMID 11855848]. Much of the transcriptional regulation is mediated by two homologous ER membrane-bound transcription factors, Spt23p and Mga2p. In response to stimuli, both Spt23p and Mga2p are activated by ubiquitin-dependent processing into their soluble forms, and then targeted to the nucleus [PMID 9927444, 11007476, 11557770]. Independent of the transcriptional regulation, OLE1 mRNA is also stabilized under fatty acid free conditions and destabilized when fatty acids are added to the growth medium [PMID 8824209]. Mga2p, but not Spt23p, contributes to the regulation of OLE1 mRNA stability [PMID 15220333].
